Pathway figure: Regulation of ethylene production, from left is class I, auto-inhibition and class II auto-catalytic and level of expression of ethylene receptors during ripening of pineapple fruit
Paper: The draft genome of MD-2 pineapple using hybrid error correction of long reads. Raimi M. Redwan, et al. DNA Res. 2016 Oct;23(5):427-439. PMC5066169, F7
Automatic matches of the figure's words to Homo sapiens gene names (unchecked): SKP1, ETF1, WDTC1, EBF1

Caption: Regulation of ethylene production, from left is class I, auto-inhibition and class II auto-catalytic and level of expression of ethylene receptors during ripening of pineapple fruit. In class I, during the basal level of ethylene production, ethylene response pathway does not occur as the negative regulator (CTR) is bound and activated by the ethylene receptors, which lead to subsequent degradation of EIN2, EIN3 and EIL1 through ubiquitination by SCP complex and 26 proteosome. In class II, the presence of the hormone will further induce its production, leading to ethylene spike observed during floral senescence and fruit ripening process. Most importantly, the binding of ethylene at its receptors will release and inactivate the CTR, promoting cleavage of carboxyl end of EIN2 to the nucleus and activate the nuclear transcription factor EIN3/EIL1 and ERF1, which induce the ethylene responsive genes. Two types of ethylene receptors have been identified at the ER lumen. It is hypothesized that non-climacteric fruits rely on type-II ethylene receptor, which binds to CTR more loosely compared with type-I. Thus, only minimal amount of ethylene required to release the negative regulator, CTR. On the left is the heatmap of the transcripts with homology to ethylene receptors. None of the ethylene receptors were differentially expressed, but one transcript with homology to ETR2, type II ethylene receptors was the highest expression in green mature fruit.
